A mathematical model

Component interface
  A = B * C^I / (F^I + C^I) * D^J / (G^J + D^J) * E^K / (H^K + E^K)

This is Bursting, Chaos and Birhythmicity Originating from Self-modulation of the Inositol 1,4,5-triphosphate Signal in a Model for Intracellular Ca2+ Oscillations (CellML model, repository biosimulations/biosimulations-physiome).

Publication: PMID 17883229

This is an import for the model "houart_1999_1.1". It is used to define a reoccuring structure within the model and may be used for multiple equations in the model. This file is known to run only in OpenCell in conjunction with the base file.
Bursting, Chaos and Birhythmicity Originating from Self-modulation of the Inositol 1,4,5-triphosphate Signal in a Model for Intracellular Ca2+ Oscillations, Houart G, Dupont G, Goldbeter A, 1999, Bulletin of Mathematical Biology , 61, 507-530 PubMed ID: 17883229